Aminoadipate-semialdehyde synthase (gene AASS, UniProt A4D0W4, HMDBP07400, locus 7q31.3); also called SubName: Aminoadipate-semialdehyde synthase, isoform CRA_a

Organism: Homo sapiens
Type: enzyme
General function: Involved in oxidoreductase activity
Domains: AlaDh_PNT_C (PF01262), AlaDh_PNT_N (PF05222), Saccharop_dh (PF03435)

Associated metabolites
L-Lysine; Saccharopine; L-Glutamic acid; Oxoglutaric acid; NADP; NADPH; NAD; NADH; Famotidine; Water

Gene Ontology
Function: oxidoreductase activity; catalytic activity
Process: oxidation reduction; metabolic process

References
PMID 12690205, PMID 11181995